An enzyme

Reaction
- 6-phospho-D-glucono-1,5-lactone + H2O = 6-phospho-D-gluconate

Reactions in KEGG
- D-Glucono-1,5-lactone 6-phosphate + H2O <=> 6-Phospho-D-gluconate (R02035)

Substrates
- 6-phospho-D-glucono-1,5-lactone; H2O

Products
- 6-phospho-D-gluconate

Pathways
- Pentose phosphate pathway (map00030)
- Metabolic pathways (map01100)
- Biosynthesis of secondary metabolites (map01110)
- Microbial metabolism in diverse environments (map01120)

This enzyme is 6-phosphogluconolactonase.
EC 3.1.1.31
Class: Hydrolases > Acting on ester bonds > Carboxylic-ester hydrolases
Systematic name: 6-phospho-D-glucono-1,5-lactone lactonohydrolase
Also called: phosphogluconolactonase; 6-PGL

Orthologs
- 6-phosphogluconolactonase (pgl, K07404): E. coli pgl
- hexose-6-phosphate dehydrogenase (H6PD, K13937): human H6PD
- 6-phosphogluconolactonase (PGLS, pgl, K01057): human PGLS; budding yeast SOL2, SOL4, SOL3, SOL1; Arabidopsis PGL1, PGL2, EMB2024, PGL4, PGL5

History
- EC 3.1.1.31 created 1972

References
- KAWADA M et al. Purification of 6-phosphogluconolactonase from rat liver and yeast; its separation from gluconolactonase. Biochim Biophys Acta 57:404-7 (1962) PMID:14454532
- Miclet E et al. NMR spectroscopic analysis of the first two steps of the pentose-phosphate pathway elucidates the role of 6-phosphogluconolactonase. J Biol Chem 276:34840-6 (2001) PMID:11457850
